Pathway: peptidoglycan recycling
Organism: Actinobacillus pleuropneumoniae serotype 7 (strain AP76)

Class: Cell wall biogenesis

Member: Anhydro-N-acetylmuramic acid kinase, gene anmK (APP7_1596), UniProt B3GYL7, EC 2.7.1.170
  1,6-anhydro-N-acetyl-beta-muramate + ATP + H2O = N-acetyl-D-muramate 6-phosphate + ADP + H(+) [RHEA:24952]
  Function: Catalyzes the specific phosphorylation of 1,6-anhydro-N-acetylmuramic acid (anhMurNAc) with the simultaneous cleavage of the 1,6-anhydro ring, generating MurNAc-6-P. Is required for the utilization of anhMurNAc either imported from the medium or derived from its own cell wall murein, and thus plays a role in cell wall recycling.
  Evidence for the pathway: by sequence model
Member: N-acetylmuramic acid 6-phosphate etherase, gene murQ (APP7_1597), UniProt B3GYL8, EC 4.2.1.126
  N-acetyl-D-muramate 6-phosphate + H2O = N-acetyl-D-glucosamine 6-phosphate + (R)-lactate [RHEA:26410]
  Function: Specifically catalyzes the cleavage of the D-lactyl ether substituent of MurNAc 6-phosphate, producing GlcNAc 6-phosphate and D-lactate. Together with AnmK, is also required for the utilization of anhydro-N-acetylmuramic acid (anhMurNAc) either imported from the medium or derived from its own cell wall murein, and thus plays a role in cell wall recycling.
  Evidence for the pathway: by sequence model
Member: Beta-hexosaminidase, gene nagZ (APP7_1168), UniProt B3GXZ7, EC 3.2.1.52
  Hydrolysis of terminal non-reducing N-acetyl-D-hexosamine residues in N-acetyl-beta-D-hexosaminides.
  Location: Cytoplasm
  Evidence for the pathway: by sequence model
